Category: cis-golgi network membrane
Organism: Homo sapiens
Source: Ramilowski location, location

Members (19):
- ERGIC2, ERGIC3, GOLM1, GORASP1, MPPE1, NUCB1, RETREG1, RHBDD2, TMED1, TMED10, TMED2, TMED3, TMED5, TMED7, TMED9, TRIP11, YIPF3, YIPF4, ZFPL1